MNXR171194: reaction in the MetaNetX namespace

Reaction: 2',3'-cGAMP + 2 H2O = GMP + 2 H(+) + AMP
Mass and charge balanced.
Compounds:
- 2',3'-cGAMP (MNXM1100360; chebi:143093), C20H22N10O13P2, charge -2, SMILES NC1=NC2=C(N=CN2[C@@H]2O[C@@H]3COP(=O)([O-])O[C@H]4[C@@H](O)[C@H](N5C=NC6=C(N)N=CN=C65)O[C@@H]4COP(=O)([O-])O[C@@H]2[C@@H]3O)C(=O)N1
- H2O (WATER; mnx:WATER), H2O, charge 0, SMILES [H]O[H]
- GMP (MNXM1101285; chebi:58115), C10H12N5O8P, charge -2, SMILES NC1=NC2=C(N=CN2[C@@H]2O[C@H](COP(=O)([O-])[O-])[C@@H](O)[C@H]2O)C(=O)N1
- H(+) (MNXM1; mnx:PROTON), H, charge 1, SMILES [H+]
- AMP (MNXM728294; chebi:456215), C10H12N5O7P, charge -2, SMILES NC1=NC=NC2=C1N=CN2[C@@H]1O[C@H](COP(=O)([O-])[O-])[C@@H](O)[C@H]1O

The same reaction in each source database:
- Rhea 58808: 2',3'-cGAMP + 2 H2O = GMP + AMP + 2 H(+)
